Pathway figure: Function of the endolysosomal network in cholesterol homeostasis and metabolic-associated fatty liver disease (MAFLD)
Paper: Function of the endolysosomal network in cholesterol homeostasis and metabolic-associated fatty liver disease (MAFLD). Dyonne Y. Vos, et al. Mol Metab. 2021 Aug;50:101146. PMC8324686, F1
Candidate Homo sapiens genes, from OCR of the figure and alias matching: VPS35, RAB24, LDLR, AN, NPC2, RAB8A, NPC1, GRAMD1B, RNF26

Caption: Cholesterol transport through the endolysosomal network. After binding to LDLR, LDL-cholesterol is internalized, and the LDL-LDLR complex is transported to endosomes, where LDL-cholesterol dissociates from LDLR. LDLR can be transported back to the plasma membrane via recycling endosomes (RE). LDL-cholesterol is transported to late endosome/lysosome (LE/LY), where lysosomal acid lipase (LAL) hydrolyzes cholesterol esters to release free cholesterol. TPC2 is important for LE-LY fusion and thus for further cholesterol transport. NPC2 can bind and deliver free cholesterol to NPC1. NPC1 regulates cholesterol transport to other cellular compartments, such as the endoplasmic reticulum (ER) by interacting with Rab7 and the plasma membrane via Rab8a. The ER-located RNF26 recruits and ubiquitinates p62, leading to the binding of specific endosomal-associated adaptor proteins to mediate the positioning of vesicles in the perinuclear area, but its function in cholesterol transport needs to be elucidated. Gramd1b, or Aster-B, is implicated in both LE/LY-to-PM and PM-to-ER cholesterol transport. When cholesterol levels in the ER are low, SREBP is translocated to the nucleus, where it induces transcription of genes involved in lipogenesis and cholesterol uptake and synthesis. Cholesterol levels in LE/LY affect lysosomal function and thereby also the autophagic pathway, in which p62 is an important player. Rab24 is thought to reduce autophagy and thereby contribute to MAFLD. The endosomal WASH complex and the retromer subunit VPS35 are also known to affect autophagy, but their physiological role in this context and in MAFLD remain unknown.
